# STRIATONIGRAL DEGENERATION, INFANTILE (disorder)
Organism: Homo sapiens
Source: DisGeNet, disease

Members (3):
1. ADAR, MT-ATP6, NUP62